Purinergic Signalling in Endothelial Dysfunction and Thrombo-Inflammation in Ischaemic Stroke and Cerebral Small Vessel Disease
Role of Purinergic Signalling in Endothelial Dysfunction and Thrombo-Inflammation in Ischaemic Stroke and Cerebral Small Vessel Disease. Natasha Ting Lee, et al. Biomolecules. 2021 Jul;11(7):994. PMC8301873, F2

The role of the purinergic signaling pathway in regulating endothelial function. Hypoxia, thrombosis, and ischemia-reperfusion injury promote extracellular ATP (eATP) release from dying astrocytes and neurons that potentiates endothelial dysfunction. Damaged endothelial cells release pro-inflammatory factors such as TNF-α, which directly upregulate leukocyte-endothelial adhesion molecules (VCAM-1, ICAM-1) to facilitate leukocyte adherence and transmigration through the endothelium. This contributes to a pro-inflammatory and pro-oxidative environment. CD39 is expressed on endothelial cells in the vasculature and converts eATP and ADP into AMP. AMP is catabolized by CD73 to generate adenosine. While ATP and ADP potentiate inflammation and thrombosis, adenosine inhibits platelet aggregation, inhibits inflammation and oxidative stress (created with BioRender.com).

Candidate Homo sapiens genes, from OCR of the figure and alias matching: ATP8A2, WDTC1, ENTPD1, APRT, MFAP1, NT5E, IGKV2D-29, ADRA1D, TNF, VCAM1, ICAM1, SERPINE1
